Organism: Homo sapiens

Receptors in cell-cell communication lists:
1. ITGA2 (Integrin alpha-2): listed by Cellinker (via LIANA)
2. ITGB1 (Integrin beta-1): listed by Cellinker (via LIANA)

Ligand: GP6
Protein name: Platelet glycoprotein VI